Glycolysis in Syntrophobacter fumaroxidans (strain DSM 10017 / MPOB)

Class: Carbohydrate degradation

Sub-pathway: D-glyceraldehyde 3-phosphate and glycerone phosphate from D-glucose
Step 2 of 4: Glucose-6-phosphate isomerase, gene pgi (Sfum_3591), UniProt A0LPA9, EC 5.3.1.9
  alpha-D-glucose 6-phosphate = beta-D-fructose 6-phosphate [RHEA:11816]
  Location: Cytoplasm
  Function: Catalyzes the reversible isomerization of glucose-6-phosphate to fructose-6-phosphate.
  Evidence for the pathway: by sequence model

Sub-pathway: pyruvate from D-glyceraldehyde 3-phosphate
Step 2 of 5: Phosphoglycerate kinase, gene pgk (Sfum_2060), UniProt A0LJZ1, EC 2.7.2.3
  (2R)-3-phosphoglycerate + ATP = (2R)-3-phospho-glyceroyl phosphate + ADP [RHEA:14801]
  Location: Cytoplasm
  Evidence for the pathway: by sequence model
Step 4 of 5: Enolase, gene eno (Sfum_0078), UniProt A0LEC9, EC 4.2.1.11
  (2R)-2-phosphoglycerate = phosphoenolpyruvate + H2O [RHEA:10164]
  Cofactors: Mg(2+)
  Location: Cytoplasm. Secreted. Cell surface
  Function: Catalyzes the reversible conversion of 2-phosphoglycerate (2-PG) into phosphoenolpyruvate (PEP). It is essential for the degradation of carbohydrates via glycolysis.
  Evidence for the pathway: by sequence model
